# fadD3 (3-[(3aS,4S,7aS)-7a-methyl-1,5-dioxo-octahydro-1H-inden-4-yl]propanoyl:CoA ligase, P96843), Mycobacterium tuberculosis H37Rv

Lipid metabolism enzyme curated in SwissLipids (SLP:000000991). Curated reactions: 2.

1. CoA + 3-[(3aS,4S,7aS)-7a-methyl-1,5-dioxo-octahydro-1H-inden-4-yl]propanoate + ATP => diphosphate + AMP + 3-[(3aS,4S,7aS)-7a-methyl-1,5-dioxo-octahydro-1H-inden-4-yl]propanoyl-CoA (RHEA:41641)
2. ATP + 5-hydroxy-3-[(3aS,4S,5R,7aS)-7a-methyl-1,5-dioxo-octahydro-1H-inden-4-yl]propanoate + CoA => 5-hydroxy-3-[(3aS,4S,5R,7aS)-7a-methyl-1,5-dioxo-octahydro-1H-inden-4-yl]propanoyl-CoA + AMP + diphosphate (RHEA:43833)